Crp regulon
Serratia proteamaculans 568, RegPrecise 3

Biological process: Carbon catabolism
Effector: Cyclic 3',5'-AMP
Regulator family: CRP
Regulator locus tag: Spro_4580
Regulog: Crp - Enterobacteriales
Regulator type: Transcription factor
Regulation mode: activator (repressor)
Size: 283 genes in 148 operons
Method: comparative genomics reconstruction; positions are relative to the first gene's start codon

Regulated operons:
Operon folE-yeiB
  Site: AATCTTGACCGGGTTCACGTTA at -121 (score 4.3)
  folE (Spro_1560): GTP cyclohydrolase I
  yeiB (Spro_1561): conserved inner membrane protein
Operon crp
  Site: ATTTATGACACGCCTCAAAACC at -121 (score 3.5)
  crp (Spro_4580): cyclic AMP receptor protein
Operon fadL
  Sites: TTAAGTGATGGAAATCACAAAT at -271 (score 5.1); TTTTGTTAGCCAGATCTCTCTT at -196 (score 3.8)
  fadL (Spro_3381): Long-chain fatty acid transport protein
Operon rpoS
  Site: TAATCTAATCATCATCAAACAC at -261 (score 3.4)
  rpoS (Spro_0832): RNA polymerase sigma factor RpoS
Operon mtlA-mtlD-mtlR
  Sites: AAATGTGATGTATATCACTATA at -195 (score 5.2); GTTGGTGATCTGCATCACAAAA at -151 (score 4.5)
  mtlA (Spro_0072): PTS system, mannitol-specific IIC component (EC 2.7.1.69) / PTS system, mannitol-specific IIB component (EC 2.7.1.69) / PTS system, mannitol-specific IIA component (EC 2.7.1.69)
  mtlD (Spro_0073): Mannitol-1-phosphate 5-dehydrogenase (EC 1.1.1.17)
  mtlR (Spro_0074): Mannitol operon repressor
Operon csiE
  Site: AAAGGTGGTGTTCATATCAATA at -276 (score 3.4)
  csiE (Spro_3633): Stationary phase inducible protein CsiE
Operon ebgA-ebgC
  Sites: TTTTGTGATCCCGTCGGCATTG at -95 (score 3.6); TTCTGTGAATTTTACTAAATAT at -63 (score 3.5)
  ebgA (Spro_1973): cryptic beta-D-galactosidase, alpha subunit
  ebgC (Spro_1974): cryptic beta-D-galactosidase, beta subunit
Operon aaeR
  Site: ATCTGTGATCTAAATCACTTTT at -37 (score 4.9)
  aaeR (Spro_4393): LysR-family transcriptional regulator
Operon ackA-pta
  Site: TCACATGATGTTAATCATAAAT at -125 (score 3.8)
  ackA (Spro_3316): acetate kinase
  pta (Spro_3317): phosphate acetyltransferase
Operon acs-yjcH-actP
  Site: TTGCGTGATCTGCCGCCCAAAA at -97 (score 4)
  acs (Spro_0297): acetyl-coenzyme A synthetase
  yjcH (Spro_0296): membrane protein
  actP (Spro_0295): acetate permease
Operon adhE
  Site: TTTTATGATTTAAATCACAAAA at -278 (score 5.1)
  adhE (Spro_2704): Alcohol dehydrogenase (EC 1.1.1.1); Acetaldehyde dehydrogenase (EC 1.2.1.10)
Operon araB-araA
  Site: ACTTATGACAGCCGTCACAAAA at -132 (score 3.9)
  araB (Spro_2244): L-ribulokinase
  araA (Spro_2243): L-arabinose isomerase
Operon araF-araG-araH
  Site: TTTTGTGACGGCTGTCATAAGT at -251 (score 3.8)
  araF (Spro_2245): L-arabinose-binding periplasmic protein
  araG (Spro_2246): L-arabinose transporter ATP-binding protein
  araH (Spro_2247): L-arabinose transporter permease protein
Operon argE
  Site: TATTGTATTTTTATTCACAATA at -71 (score 4.3)
  argE (Spro_4782): acetylornithine deacetylase
Operon aroH
  Sites: TTTTGTGCTTTTTTTAGCGATT at -135 (score 3.9); TATTGTGATCGCCATCACTTCC at -64 (score 4.3)
  aroH (Spro_2172): phospho-2-dehydro-3-deoxyheptonate aldolase
Operon ascF-ascB
  Site: AAAAGTGACCACCATCACGAAA at -189 (score 4.4)
  ascF (Spro_0576): hypothetical protein
  ascB (Spro_0575): 6-phospho-beta-glucosidase
Operon aspA-dcuA
  Site: AAACGTGAATGAGATCACAGAA at -205 (score 4.7)
  aspA (Spro_0406): aspartate ammonia-lyase
  dcuA (Spro_0405): anaerobic C-4-dicarboxylate symporter
Operon atpI-atpB-atpE-atpF-atpH-atpA-atpG-atpD-atpC
  Site: TATTGTGAGCAACTACACGTTT at -265 (score 4.4)
  atpI (Spro_0001): ATP synthase subunit I
  atpB (Spro_0002): ATP synthase subunit A
  atpE (Spro_0003): ATP synthase subunit C
  atpF (Spro_0004): ATP synthase subunit B
  atpH (Spro_0005): ATP synthase subunit D
  atpA (Spro_0006): ATP synthase subunit A
  atpG (Spro_0007): ATP synthase subunit C
  atpD (Spro_0008): ATP synthase subunit B
  atpC (Spro_0009): ATP synthase epsilon subunit
Operon cdd
  Sites: ACTTGCGATACATCTCGCAATT at -127 (score 4.1); TAAAGAGATTTACATCACACTT at -77 (score 4.5)
  cdd (Spro_1568): cytidine deaminase
Operon chbB-chbC-chbF-chbR-ydjC
  Sites: ATTTGCGAGACAGATCACACTA at -177 (score 4.6); AAATGTGAAGAGGGTCAATCAG at -143 (score 3.6)
  chbB (Spro_0834): N,N'-diacetylchitobiose-specific PTS system , EIIB component
  chbC (Spro_0835): N,N'-diacetylchitobiose-specific PTS system , EIIC component
  chbF (Spro_0836): 6-phospho-beta-glucosidase (cellobiose-6-phosphate hydrolase)
  chbR (Spro_0837): DNA-binding transcriptional dual regulator
  ydjC (Spro_0838): hypothetical protein
Operon citA-citB
  Site: TGCTGTGATTTTGTTCAAAATA at -272 (score 4.6)
  citA (Spro_3731): signal transduction histidine kinase regulating citrate/malate metabolism
  citB (Spro_3732): response regulator receiver and unknown domain protein
Operon CKO_05006-CKO_05007-CKO_05008-tkrA
  Site: GTTCGTGACTGCGATCATATTT at -110 (score 3.9)
  CKO_05006 (Spro_0060): Xylose isomerase domain protein TIM barrel
  CKO_05007 (Spro_0059): PfkB domain protein
  CKO_05008 (Spro_0058): major facilitator superfamily MFS_1
  tkrA (Spro_0057): 2-hydroxyacid dehydrogenase
Operon clpS-clpA
  Site: AAGTTTGAAGCAGGTAACGCTA at -176 (score 3.6)
  clpS (Spro_1673): ATP-dependent Clp protease adaptor protein
  clpA (Spro_1674): ATP-dependent CLP protease ATP-binding subunit
Operon coaE-yacF-yacG
  Site: CAGTGTGACCGCCCGCTCATTT at -158 (score 3.8)
  coaE (Spro_0774): dephospho-CoA kinase
  yacF (Spro_0773): hypothetical protein
  yacG (Spro_0772): zinc-binding protein
Operon cpdB
  Site: TTTTCTGCCACACTTCACAGTT at -95 (score 3.8)
  cpdB (Spro_0453): 2',3'-cyclic-nucleotide 2'-phosphodiesterase precursor
Operon creA
  Site: TTCTGTGACCTAAAACATAAAC at -75 (score 3.8)
  creA (Spro_0680): hypothetical protein
Operon cspD
  Sites: TAGCGTTACCTGCTTCAAACTT at -205 (score 4); TTCAGTTATTCATCTCACCTAA at -49 (score 3.9)
  cspD (Spro_1672): cold shock-like protein
Operon cydA-cydB-ybgT-ybgE
  Site: AAGTCTAACCCACATCACGTAA at -300 (score 3.7)
  cydA (Spro_1271): cytochrome d terminal oxidase, polypeptide subunit I
  cydB (Spro_1272): cytochrome D ubiquinol oxidase subunit II
  ybgT (Spro_1273): hypothetical protein
  ybgE (Spro_1274): hypothetical protein
Operon cyoA-cyoB-cyoC-cyoD-cyoE
  Site: ATCTGTGACCCCCTTAACAGAA at -135 (score 4.2)
  cyoA (Spro_1090): cytochrome o ubiquinol oxidase subunit II
  cyoB (Spro_1089): cytochrome o ubiquinol oxidase subunit I
  cyoC (Spro_1088): cytochrome o ubiquinol oxidase subunit III
  cyoD (Spro_1087): cytochrome o ubiquinol oxidase subunit IV
  cyoE (Spro_1086): protoheme IX farnesyltransferase
Operon cysQ
  Site: AACTGTGAAGTGTGGCAGAAAA at -180 (score 3.7)
  cysQ (Spro_0454): PAPS (adenosine 3'-phosphate 5'-phosphosulfate) 3'(2'),5'-bisphosphate nucleotidase
Operon dadA-dadX
  Site: AATTGTGAATGTTGTCACGTTT at -113 (score 4.6)
  dadA (Spro_2746): D-amino acid dehydrogenase small subunit
  dadX (Spro_2745): alanine racemase
Operon deaD
  Site: TAATTTGAGCCGGTTCACACTT at -96 (score 4.8)
  deaD (Spro_0495): ATP-independent RNA helicase
Operon deoC-deoA-deoB-deoD
  Sites: ATTTGTGAACGATATCGCGTTA at -262 (score 4.6); TTTTGTGATGGTCTTCACATAT at -240 (score 5.5); TAGTGTGACTGTGAACGCGAAT at -188 (score 3.8)
  deoC (Spro_0660): 2-deoxyribose-5-phosphate aldolase
  deoA (Spro_0661): thymidine phosphorylase
  deoB (Spro_0662): phosphopentomutase
  deoD (Spro_0663): purine nucleoside phosphorylase
Operon dgoR-dgoK-dgoA2-dgoA1-dgoT
  Site: TTTTGTGATCTTGATTGTAGTA at -103 (score 4.2)
  dgoR (Spro_0041): GntR domain protein
  dgoK (Spro_0042): 2-dehydro-3-deoxygalactonokinase
  dgoA2 (Spro_0043): 2-dehydro-3-deoxy-6-phosphogalactonate aldolase
  dgoA1 (Spro_0044): Mandelate racemase/muconate lactonizing enzyme, N-terminal domain protein
  dgoT (Spro_0045): D-galactonate transport
Operon dppA-dppB-dppC-dppD-dppF
  Site: TTGTTTGCTGTTTCTCACAGTC at -271 (score 3.8)
  dppA (Spro_0138): dipeptide ABC transporter, substrate-binding protein
  dppB (Spro_0139): dipeptide ABC transporter, permease protein
  dppC (Spro_0140): dipeptide transporter
  dppD (Spro_0141): dipeptide transporter ATP-binding subunit
  dppF (Spro_0142): dipeptide transporter ATP-binding subunit
Operon guaB-guaA
  Site: ACATGTGACCCAGATCAAATTT at -174 (score 4.8)
  guaB (Spro_3596): inosine-5'-monophosphate dehydrogenase
  guaA (Spro_3595): bifunctional GMP synthase/glutamine amidotransferase protein
Operon dsdC
  Site: TTTAGCGACATGGGTCAACTTT at -76 (score 3.6)
  dsdC (Spro_2451): DNA-binding transcriptional dual regulator
Operon dsdA
  Site: TAAATTGACGAGCATCATCTTT at -123 (score 3.7)
  dsdA (Spro_2515): D-serine dehydratase
Operon exuT
  Site: TTTTGTGATATCACTCAACTTT at -180 (score 4.8)
  exuT (Spro_4322): Hexuronate transporter
Operon fadD-rnd
  Site: ATTAGTGACGTACATCGCAACC at -99 (score 3.9)
  fadD (Spro_2760): long-chain-fatty-acid--CoA ligase
  rnd (Spro_2759): ribonuclease D
Operon fadH
  Site: ATTCATGACATCTATCACATTC at -126 (score 4.2)
  fadH (Spro_4309): 2,4-dienoyl-CoA reductase [NADPH] (2,4-dienoyl coenzyme A reductase)
Operon fruB-fruK-fruA
  Site: AAGTGTGCGTGAGGTCAAAAAT at -177 (score 4)
  fruB (Spro_3230): PTS system, fructose-specific IIA/FPr component
  fruK (Spro_3229): 1-phosphofructokinase
  fruA (Spro_3228): PTS system, fructose-specific IIBC component
Operon fsr
  Site: TTTTGCGATGTGCGTCAAATTA at -100 (score 4.7)
  fsr (Spro_1146): fosmidomycin resistance protein
Operon fxsA
  Site: TTCTGTGATCTCATTCACGTTT at -117 (score 4.9)
  fxsA (Spro_0407): suppressor of F plamsid exlusion of phage T7
Operon galT-galK-galM
  Site: TTTTTCGCTCTGGATCACCTTT at -143 (score 4)
  galT (Spro_1292): galactose-1-phosphate uridylyltransferase
  galK (Spro_1291): galactokinase
  galM (Spro_1290): aldose 1-epimerase
Operon galP
  Sites: TGGTGTGATATCGGTTACATTT at -276 (score 4.5); TTGTGTAATCGTTTCCACTAAT at -100 (score 3.6); TAATGTGATCGCACTCACTTAC at -82 (score 4.6)
  galP (Spro_1160): sugar transporter
Operon gapA-yeaD
  Site: ATATGTGATACCGATCACATAT at -227 (score 5.6)
  gapA (Spro_2728): glyceraldehyde-3-phosphate dehydrogenase
  yeaD (Spro_2729): Aldose 1-epimerase
Operon CKO_02295
  Sites: AAACGTGGTTTTTTGCAAAAAT at -130 (score 3.7); AAATTTGAAGGAGATCACAGAA at -21 (score 4.6)
  CKO_02295 (Spro_3600): hypothetical protein
Operon glk
  Site: TTTTGTGATCCGGATCGCTAAT at -116 (score 4.8)
  glk (Spro_3407): glucokinase
Operon glnA-glnL-glnG
  Site: GTATGTGATCCCTTTCACGGTG at -267 (score 4)
  glnA (Spro_4881): glutamine synthetase
  glnL (Spro_4882): nitrogen regulation protein NR(II)
  glnG (Spro_4883): nitrogen regulation protein NR(I)
Operon glpA-glpB-glpC
  Sites: CGCTGTGATGGATGGCGCAATT at -231 (score 3.6); AATCGTGATTATGATCACATTC at -138 (score 4.9)
  glpA (Spro_0200): sn-glycerol-3-phosphate dehydrogenase subunit A
  glpB (Spro_0201): Glycerol-3-phosphate dehydrogenase subunit B
  glpC (Spro_0202): anaerobic glycerol-3-phosphate dehydrogenase subunit C
Operon glpD
  Site: AACTGTTACCTCTATCACGCCT at -129 (score 3.6)
  glpD (Spro_4642): glycerol-3-phosphate dehydrogenase
Operon glpF-glpK-glpX
  Site: TTTTATGACGAAGCACACACAT at -183 (score 4.1)
  glpF (Spro_4797): facilitator for glycerol uptake
  glpK (Spro_4798): glycerol kinase
  glpX (Spro_4799): fructose 1,6-bisphosphatase II
Operon glpT-glpQ
  Site: GAATGTGATCATAATCACGATT at -249 (score 4.5)
  glpT (Spro_0199): glycerol-3-phosphate transporter
  glpQ (Spro_0198): glycerophosphoryl diester phosphodiesterase
Operon gltS
  Site: TTTAATGATTTGACCCACAAAA at -208 (score 4)
  gltS (Spro_4872): sodium/glutamate symporter
Operon gnd
  Sites: ATGCTTGAAGTGGCTCTCACTT at -297 (score 3.7); ACATGTGTGCCACATCACAAAA at -72 (score 4.2)
  gnd (Spro_1608): 6-phosphogluconate dehydrogenase, decarboxylating
Operon gntK-gntU
  Site: AAACTTGAAGCCGATCACAGAT at -144 (score 4.3)
  gntK (Spro_4497): gluconate kinase 1
  gntU (Spro_4498): Low-affinity gluconate transporter (Gluconate permease)
Operon hemC-hemD-hemX-hemY
  Site: AAACGTGATCAATCTAACACCT at -223 (score 4.2)
  hemC (Spro_0178): porphobilinogen deaminase
  hemD (Spro_0177): uroporphyrinogen-III synthase
  hemX (Spro_0176): uroporphyrinogen III methylase
  hemY (Spro_0175): HemY protein
Operon hns
  Sites: TCGCGTGATTTAACCCACAGAA at -290 (score 3.8); AATATTGATATAAAACACAATT at -260 (score 4.3)
  hns (Spro_2706): global DNA-binding transcriptional dual regulator H-NS
Operon hpaG-hpaG-hpaE-hpaD-hpaF
  Site: TTTTGTTATCACGATCACAAAT at -123 (score 5)
  hpaG (Spro_0625): 4-hydroxyphenylacetate catabolism
  hpaG (Spro_0626): 4-hydroxyphenylacetate catabolism
  hpaE (Spro_0627): 4-hydroxyphenylacetate catabolism
  hpaD (Spro_0628): 4-hydroxyphenylacetate catabolism
  hpaF (Spro_0629): 4-hydroxyphenylacetate catabolism
Operon hpaR
  Site: ATTTGTGATCGTGATAACAAAA at -224 (score 5.2)
  hpaR (Spro_0624): 4-hydroxyphenylacetate catabolism
Operon hutU-hutH
  Site: TATTGTGATTTGACGCGCAAAA at -196 (score 4.8)
  hutU (Spro_0805): urocanate hydratase
  hutH (Spro_0804): histidine ammonia-lyase
Operon CKO_02295
  Sites: AAACGTGGTTTTTTGCAAAAAT at -130 (score 3.7); AAATTTGAAGGAGATCACAGAA at -21 (score 4.6)
  CKO_02295 (Spro_3600): hypothetical protein
Operon lpp
  Site: TTGTGTAATACTTGTAACGCTA at -55 (score 3.6)
  lpp (Spro_2186): major outer membrane lipoprotein
Operon maeB
  Sites: CTTTGTTATCAAACTCACTATC at -209 (score 3.6); GTTTGTGACGTTTCTCTCACTA at -90 (score 4.1)
  maeB (Spro_3472): malic enzyme
Operon malE-malF-malG
  Sites: ATCTGTGATCTGCCTGGCAAAA at -199 (score 4); TTTTGTGTCTGACGCCACAGAA at -165 (score 3.6); CAATGTTAACTGGATCACACTA at -136 (score 4.4)
  malE (Spro_4472): maltose ABC transporter periplasmic protein
  malF (Spro_4473): ABC superfamily (membrane), maltose transport protein
  malG (Spro_4474): ABC superfamily (membrane), maltose transport protein
Operon malP-malQ
  Site: AAAAGTGCCTGAGATCACAATT at -139 (score 4.4)
  malP (Spro_4636): maltodextrin phosphorylase
  malQ (Spro_4635): 4-alpha-glucanotransferase
Operon malS
  Site: CATTGTAATATAGATTAAAAAA at -163 (score 4)
  malS (Spro_0054): periplasmic alpha-amylase precursor
Operon malT
  Site: AAGTGTGATCAATAGCAATATA at -203 (score 4)
  malT (Spro_4637): transcriptional regulator MalT
Operon mglB-mglA-mglC
  Site: ATCTGTGAGAAAATTCACAGAT at -229 (score 4.4)
  mglB (Spro_1563): Galactose/methyl galactoside ABC transport system, D-galactose-binding periplasmic protein MglB (TC 3.A.1.2.3)
  mglA (Spro_1564): Galactose/methyl galactoside ABC transport system, ATP-binding protein MglA (EC 3.6.3.17)
  mglC (Spro_1565): Galactose/methyl galactoside ABC transport system, permease protein MglC (TC 3.A.1.2.3)
Operon mltB
  Site: TTCTGTGCTGCCCGTCACGTTT at -136 (score 4.1)
  mltB (Spro_3399): membrane-bound lytic murein transglycosylase B
Operon nagB-nagA-nagC-nagD
  Site: TTTTGTGATTTACATCACCAAA at -194 (score 5.3)
  nagB (Spro_1227): Glucosamine-6-phosphate deaminase (EC 3.5.99.6)
  nagA (Spro_1226): N-acetylglucosamine-6-phosphate deacetylase (EC 3.5.1.25)
  nagC (Spro_1225): N-acetylglucosamine-6P-responsive transcriptional repressor NagC, ROK family
  nagD (Spro_1224): Phosphatase NagD predicted to act in N-acetylglucosamine utilization subsystem
Operon nagE
  Sites: TTTGGTGATGTAAATCACAAAA at -162 (score 5.1); AAATATGATAAAGCTCATTAAA at -44 (score 3.9)
  nagE (Spro_1228): PTS system, N-acetylglucosamine-specific IIA component (EC 2.7.1.69) / PTS system, N-acetylglucosamine-specific IIB component (EC 2.7.1.69) / PTS system, N-acetylglucosamine-specific IIC component (EC 2.7.1.69)
Operon ndh
  Site: AAGTTTGATGTACATCAATTTT at -153 (score 4.3)
  ndh (Spro_1926): NADH dehydrogenase (EC 1.6.99.3)
Operon nhaA
  Site: AAGTGTGATATAAATCGCTTAT at -120 (score 4.7)
  nhaA (Spro_0694): Na+/H+ antiporter NhaA type
Operon nudE
  Site: CAATGTGATCAAGATCGGATTT at -135 (score 4.4)
  nudE (Spro_4612): ADP compounds hydrolase NudE (EC 3.6.1.-)
Operon nupC
  Site: ATTTGCAATAGACCTCTCGTTT at -84 (score 3.6)
  nupC (Spro_3416): Nucleoside permease NupC
Operon nupC2
  Site: AACCGTGACGCATGTCACGTAC at -181 (score 3.9)
  nupC2 (Spro_0659): Na+ dependent nucleoside transporter
Operon ompA
  Site: TTTTTAGAGCTTTATCACATCA at -195 (score 3.8)
  ompA (Spro_1754): outer membrane protein A
Operon ompW
  Site: TTTTTTGATTCAGATCAATCCT at -135 (score 3.8)
  ompW (Spro_2674): outer membrane protein W
Operon pck
  Site: ATATTTGATACCTATCGCGGTT at -80 (score 4.1)
  pck (Spro_4617): Phosphoenolpyruvate carboxykinase [ATP] (EC 4.1.1.49)
Operon pepT
  Site: CGTCGTGAAGAAGATCACACAT at -188 (score 4.1)
  pepT (Spro_2009): peptidase T
Operon pgi
  Site: AAAAGAGATCATAATCACAGTC at -80 (score 3.7)
  pgi (Spro_4477): Glucose-6-phosphate isomerase (EC 5.3.1.9)
Operon pldB-yigL
  Sites: TTGTAAGAATTGAATCACAATA at -88 (score 3.8); TCTTGTGCCAGAGGTCACATTT at -53 (score 4.2)
  pldB (Spro_0196): Lysophospholipase L2 (EC 3.1.1.5)
  yigL (Spro_0197): Hydrolase (HAD superfamily)
Operon ppiA
  Site: ATGCGTGATGCAGTTGGCAAAA at -181 (score 3.9)
  ppiA (Spro_4589): Peptidyl-prolyl cis-trans isomerase ppiA precursor (EC 5.2.1.8)
Operon fsaB
  Site: TGATTTGATTTCGATCAAATAT at -88 (score 4.7)
  fsaB (Spro_2640): fructose 6-phosphate aldolase 2
Operon ptsG
  Site: AAACGTGACTGTCATCAAACAT at -164 (score 4.4)
  ptsG (Spro_1914): PTS system, glucose-specific IIB component (EC 2.7.1.69) / PTS system, glucose-specific IIC component (EC 2.7.1.69)
Operon ptsH-ptsI-crr
  Site: TTTTTTGATCTGAAGTGCCAAA at -149 (score 3.6)
  ptsH (Spro_3448): PTS system phosphocarrier protein
  ptsI (Spro_3449): Phosphoenolpyruvate-protein phosphotransferase of PTS system (EC 2.7.3.9)
  crr (Spro_3450): PTS system, glucose-specific IIA component (EC 2.7.1.69)
Operon putP
  Site: AAATGTGACGCAGGGTAAACTT at -211 (score 3.9)
  putP (Spro_2930): Proline/sodium symporter PutP (TC 2.A.21.2.1)
Operon rnk
  Sites: CTTCGTGATCGGGATCTCTTTC at -170 (score 3.7); TTTTGTGCTGTTTTTCCGAATT at -67 (score 3.8)
  rnk (Spro_4382): Regulator of nucleoside diphosphate kinase
Operon sdhC-sdhD-sdhA-sdhB
  Site: ATCCGTGATCTAAATCACTGTT at -253 (score 4.3)
  sdhC (Spro_1263): Succinate dehydrogenase cytochrome b-556 subunit
  sdhD (Spro_1264): Succinate dehydrogenase hydrophobic membrane anchor protein
  sdhA (Spro_1265): Succinate dehydrogenase flavoprotein subunit (EC 1.3.99.1)
  sdhB (Spro_1266): Succinate dehydrogenase iron-sulfur protein (EC 1.3.99.1)
Operon serA
  Site: TTTGGTGACATATGTCACATTG at -215 (score 4.4)
  serA (Spro_3923): D-3-phosphoglycerate dehydrogenase
Operon scrT
  Sites: TTCGGTGATTTCGATCACACTC at -139 (score 4.1); TTTTGTGATTAACATCGCAATC at -98 (score 4.7)
  scrT (Spro_2083): Sucrose permease, major facilitator superfamily
Operon srlA-srlE-srlB-srlD-srlM-srlR-srlQ
  Site: AATTGTGATCTATTTAAAACAA at -110 (score 4.9)
  srlA (Spro_3569): PTS system, glucitol/sorbitol-specific IIC component (EC 2.7.1.69)
  srlE (Spro_3570): PTS system, glucitol/sorbitol-specific IIB component and second of two IIC components (EC 2.7.1.69)
  srlB (Spro_3571): PTS system, glucitol/sorbitol-specific IIA component (EC 2.7.1.69)
  srlD (Spro_3572): Sorbitol-6-phosphate 2-dehydrogenase (EC 1.1.1.140)
  srlM (Spro_3573): DNA-binding transcriptional activator of glucitol operon
  srlR (Spro_3574): Transcriptional repressor for glucitol operon, DeoR family
  srlQ (Spro_3575): Glucitol operon SrlQ protein
Operon araT-abfA
  Site: TTTTGCAAGCTGGCTCACAGTT at -139 (score 4.1)
  araT (Spro_4014): putative permease of the Na+:galactoside symporter family
  abfA (Spro_4015): Alpha-L-arabinofuranosidase II precursor (EC 3.2.1.55)
Operon talB
  Site: AATTGAGACTTTTCTCAGATTT at -271 (score 4.1)
  talB (Spro_0688): transaldolase B
Operon tdk
  Site: AAATGTGATGTCAGACAGAAAT at -203 (score 4.3)
  tdk (Spro_2705): Thymidine kinase (EC 2.7.1.21)
Operon tesB
  Site: TGCCGTGATATTCCGCACACTG at -54 (score 3.6)
  tesB (Spro_1111): Acyl-CoA thioesterase II (EC 3.1.2.-)
Operon treB-treC
  Site: TTTTGTGATCCTCGCCCCAAAC at -124 (score 3.8)
  treB (Spro_0529): PTS system, trehalose-specific IIB component (EC 2.7.1.69) / PTS system, trehalose-specific IIC component (EC 2.7.1.69)
  treC (Spro_0528): Trehalose-6-phosphate hydrolase (EC 3.2.1.93)
Operon udp
  Sites: TTTTGTGACTTTAATCACAAAA at -143 (score 5.3); AAAAGTTATGTAGATTGCATTC at -125 (score 3.7); CATAGTGATGGTTGTCACGAAA at -91 (score 4.1)
  udp (Spro_0244): Uridine phosphorylase (EC 2.4.2.3)
Operon ushA
  Site: TAATTTGACGCACATCGCAAAA at -103 (score 4.6)
  ushA (Spro_1147): UDP-sugar hydrolase (EC 3.6.1.45); 5'-nucleotidase (EC 3.1.3.5)
Operon uspA3
  Site: CAGTGTGATCGCCTCAACATAT at -123 (score 4)
  uspA3 (Spro_4691): Universal stress protein A
Operon uxaC-uxaA
  Site: AAAGTTGAGTGATATCACAAAA at -231 (score 4.1)
  uxaC (Spro_4321): Uronate isomerase (EC 5.3.1.12)
  uxaA (Spro_4320): Altronate hydrolase (EC 4.2.1.7)
Operon uxuA
  Sites: AACCGTGAAGTGGATCAACCAA at -167 (score 3.9); AATCTTGATCACCACCACAATA at -48 (score 4.1)
  uxuA (Spro_3238): Mannonate dehydratase (EC 4.2.1.8)
Operon xylA-xylB
  Sites: TTTTATGATGGCGGTCATGCTT at -222 (score 3.9); TTATGAGATCTGTCGCACATTT at -129 (score 4.6)
  xylA (Spro_0098): Xylose isomerase (EC 5.3.1.5)
  xylB (Spro_0097): Xylulose kinase (EC 2.7.1.17)
Operon xylF-xylG-xylH-xylR
  Sites: AAATGTGCGACAGATCTCATAA at -259 (score 4.4); AAGCATGACCGCCATCATAAAA at -166 (score 3.7)
  xylF (Spro_0099): Xylose ABC transporter, periplasmic xylose-binding protein XylF
  xylG (Spro_0100): D-xylose transport ATP-binding protein XylG
  xylH (Spro_0101): Xylose ABC transporter, permease protein XylH
  xylR (Spro_0102): Xylose activator XylR (AraC family)
Operon yafK
  Site: TTTTTTTATACACAACACATAT at -136 (score 4.2)
  yafK (Spro_0952): hypothetical protein
Operon ybiH-ybhG-ybhF-ybhS-ybhR
  Site: TTAAGTGACGCAGAGCACAATA at -146 (score 4.6)
  ybiH (Spro_1330): putative transcriptional regulator
  ybhG (Spro_1329): hypothetical protein
  ybhF (Spro_1328): ABC transporter-related protein
  ybhS (Spro_1327): ABC-2 type transporter
  ybhR (Spro_1326): ABC-2 type transporter
Operon ycdZ
  Sites: TTTTGTGACAAATTCCACATCT at -125 (score 4.2); TATCTTGTTTCTCATTACATAT at -96 (score 3.6); TTATGTGAAATACATCACATGA at -73 (score 4.6)
  ycdZ (Spro_3290): hypothetical protein
Operon ycfR
  Site: TTATTTGATAAAGATTATCAAA at -116 (score 3.7)
  ycfR (Spro_4435): hypothetical protein
Operon ychE
  Site: TTTTGTGATTTAAATCATAAAA at -268 (score 5.2)
  ychE (Spro_2703): putative channel protein
Operon ychH
  Site: ATTTGTGATCGCCTACGCAATC at -117 (score 4.2)
  ychH (Spro_1985): membrane protein
Operon ydcL
  Site: TTATTTGCTATGCATTAAAATT at -38 (score 3.8)
  ydcL (Spro_3695): hypothetical protein
Operon msrB-b1777
  Site: ATATGTGATCGGTATCACATAT at -143 (score 5.7)
  msrB (Spro_2727): methionine sulfoxide reductase B
  b1777 (Spro_2726): conserved hypothetical protein
Operon yejG
  Sites: AAATGCGAGCTGAGTCGCAAAA at -214 (score 4.2); GCTTGTGATGTTTTTTACATTT at -121 (score 4.1)
  yejG (Spro_3250): hypothetical protein
Operon yfeO
  Site: ATTAGCGATCCGGATCACAAAA at -249 (score 4.7)
  yfeO (Spro_3408): Chloride channel protein
Operon yfeR
  Site: TTGATTTATTTAATTCATATAT at -33 (score 3.6)
  yfeR (Spro_3441): transcriptional regulator, LysR family
Operon raiA
  Site: ATACGTGATTTTCATCACGCAT at -83 (score 4.8)
  raiA (Spro_0882): stationary phase translation inhibitor and ribosome stability factor
Operon grcA
  Site: AAAATTGACTTTAATCAAAGAA at -140 (score 3.8)
  grcA (Spro_3682): Autonomous glycyl radical cofactor
Operon ygbI
  Site: ATCAGCGATCGTTGTCACAATT at -211 (score 3.9)
  ygbI (Spro_1493): Hypothetical transcriptional regulator ygbI
Operon ygbJ-ygbK
  Site: AATTGTGACAACGATCGCTGAT at -92 (score 4.1)
  ygbJ (Spro_1492): D-beta-hydroxybutyrate dehydrogenase (EC 1.1.1.30)
  ygbK (Spro_1491): hypothetical protein
Operon elbB-mtgA
  Site: ATGTGTGATGTAGATTAGTGTT at -72 (score 3.7)
  elbB (Spro_4341): sigma cross-reacting protein 27A (SCRP-27A)
  mtgA (Spro_4340): monofunctional biosynthetic peptidoglycan transglycosylase
Operon yhcR-aaeA-aaeB
  Sites: AAAAGTGATTTAGATCACAGAT at -293 (score 5.1); ATTTGTGGTGCGTGTCAGCTAA at -89 (score 3.8)
  yhcR (Spro_4392): hypothetical protein
  aaeA (Spro_4391): p-hydroxybenzoic acid efflux system component
  aaeB (Spro_4390): p-hydroxybenzoic acid efflux system component
Operon yhfC
  Site: AATTGTGAACCCGATCACTTCA at -82 (score 4.3)
  yhfC (Spro_2681): Predicted purine nucleoside transporter, MFS superfamily
Operon yiaK-Spro_3934-yiaO-lyxK-sgbH-sgbU-sgbE
  Site: AAACGTGTTGTCGATCACAAAT at -182 (score 4.8)
  yiaK (Spro_3933): 3-dehydro-L-gulonate 2-dehydrogenase (EC 1.1.1.130)
  Spro_3934: hypothetical protein
  yiaO (Spro_3935): 2,3-diketo-L-gulonate-binding periplasmic protein yiaO precursor
  lyxK (Spro_3936): L-xylulose/3-keto-L-gulonate kinase (EC 2.7.1.-)
  sgbH (Spro_3937): 3-keto-L-gulonate 6-phosphate decarboxylase
  sgbU (Spro_3938): putative 3-hexulose-6-phosphate isomerase
  sgbE (Spro_3939): L-ribulose-5-phosphate 4-epimerase
Operon yjcB
  Site: CAATGTGACGCAGATCACACTA at -81 (score 5)
  yjcB (Spro_2355): hypothetical protein
Operon yjfP
  Site: TAATGCTATTAAGCTCAAGTTT at -60 (score 3.8)
  yjfP (Spro_0444): putative hydrolase
Operon mlc
  Site: ATTTGTGCAGCAAATCACATAA at -111 (score 4.8)
  mlc (Spro_2283): ROK family transcriptional regulatory protein
Operon yohJ-yohK
  Site: ATTTGTGGCGGAGGTCACAGTT at -62 (score 4.3)
  yohJ (Spro_1570): LrgA family protein
  yohK (Spro_1569): LrgB family protein
Operon ytfQ-ytfR-ytfT-yjfF
  Site: TGATGTGATGCCGCTCATTATT at -163 (score 4.3)
  ytfQ (Spro_4768): Putative sugar ABC transport system, periplasmic binding protein YtfQ precursor
  ytfR (Spro_4767): Putative sugar ABC transport system, ATP-binding protein YtfR (EC 3.6.3.17)
  ytfT (Spro_4766): Putative sugar ABC transport system, permease protein YtfT
  yjfF (Spro_4765): Putative sugar ABC transport system, permease protein YjfF
Operon pdhR-aceE-aceF
  Sites: AAATGTGCGGGTAACCTGATTT at -132 (score 3.1); TTTTGAAATTGGTATTACCAAT at -56 (score 3.4)
  pdhR (Spro_4012): Transcriptional repressor for pyruvate dehydrogenase complex
  aceE (Spro_4011): Pyruvate dehydrogenase E1 component (EC 1.2.4.1)
  aceF (Spro_4010): Dihydrolipoamide acetyltransferase component of pyruvate dehydrogenase complex (EC 2.3.1.12)
Operon galS
  Sites: AATTGAGATCTGGCGCAGGTAG at -135 (score 3.4); TCCTGTGACGGGATTCACGCAG at -84 (score 3.5)
  galS (Spro_1562): Mgl repressor and galactose ultrainduction factor GalS, HTH-type transcriptional regulator
Operon paaA-paaB-paaC-paaD-paaE-paaF-paaG-paaH-paaI-paaJ-paaK
  Sites: ACCTGTGAGTAACATCGCAAAA at -134 (score 3.8); TTAGTTAACGTGATTCACATTT at -63 (score 3.8)
  paaA (Spro_3072): predicted multicomponent oxygenase/reductase subunit for phenylacetic acid degradation
  paaB (Spro_3073): predicted multicomponent oxygenase/reductase subunit for phenylacetic acid degradation
  paaC (Spro_3074): predicted multicomponent oxygenase/reductase subunit for phenylacetic acid degradation
  paaD (Spro_3075): predicted multicomponent oxygenase/reductase subunit for phenylacetic acid degradation
  paaE (Spro_3076): predicted multicomponent oxygenase/reductase subunit for phenylacetic acid degradation
  paaF (Spro_3077): enoyl-CoA hydratase-isomerase
  paaG (Spro_3078): phenylacetate degradation probable enoyl-CoA hydratase paaB
  paaH (Spro_3079): 3-hydroxybutyryl-CoA dehydrogenase
  paaI (Spro_3080): predicted thioesterase
  paaJ (Spro_3081): acetyl-CoA acetyltransferase
  paaK (Spro_3082): phenylacetyl-CoA ligase
Operon ydeV
  Site: TTTTGCAGCACAGTTCACAAAT at -104 (score 3.5)
  ydeV (Spro_1382): putative kinase
Operon lpdA
  Site: TATGGTGATGTAATGAAAAAAG at -246 (score 3.6)
  lpdA (Spro_4009): Dihydrolipoamide dehydrogenase of pyruvate dehydrogenase complex (EC 1.8.1.4) @ Dihydrolipoamide dehydrogenase (EC 1.8.1.4)
Operon acnB
  Site: TTATGTGAACGAATTAACAACC at -192 (score 3.9)
  acnB (Spro_4008): Aconitate hydratase 2 (EC 4.2.1.3)
Operon prpR
  Site: TTTTGTGTCCCATGTCGCAACG at -76 (score 3.4)
  prpR (Spro_2411): Propionate catabolism operon regulatory protein PrpR
Operon hupB
  Site: AATAGTGATGTATCGCAAAAAC at -188 (score 4.1)
  hupB (Spro_1098): HU, DNA-binding transcriptional regulator, beta subunit
Operon paaN
  Sites: AAATGTGAATCACGTTAACTAA at -277 (score 3.8); TTTTGCGATGTTACTCACAGGT at -206 (score 4)
  paaN (Spro_3071): Phenylacetic acid degradation protein PaaN, ring-opening aldehyde dehydrogenase (EC 1.2.1.3)
Operon argC-argB-argG-argH
  Site: TATTGTGAATAAAAATACAATA at -167 (score 4)
  argC (Spro_4781): N-acetyl-gamma-glutamyl-phosphate reductase (EC 1.2.1.38)
  argB (Spro_4780): Acetylglutamate kinase (EC 2.7.2.8)
  argG (Spro_4779): Argininosuccinate synthase (EC 6.3.4.5)
  argH (Spro_4778): Argininosuccinate lyase (EC 4.3.2.1)
Operon cyaA
  Site: AGGTGTTAGATTGATCACGTTT at -115 (score 4)
  cyaA (Spro_0179): Adenylate cyclase (EC 4.6.1.1)
Operon yhfA
  Site: GGTTTTGAGGCGTGTCATAAAT at -280 (score 3.3)
  yhfA (Spro_4579): hypothetical protein
Operon aldB
  Site: CGTTGCGACATGGGACACAAAA at -225 (score 3.5)
  aldB (Spro_2410): Aldehyde dehydrogenase B (EC 1.2.1.22)
Operon gntT
  Sites: AAGTTTGATCTCTATCCCAGAA at -243 (score 4.2); TATCATGATACCGGTAACAATG at -173 (score 3.8); TGCGGTGATATTGATCGCGATA at -147 (score 3.7)
  gntT (Spro_4651): gluconate transporter
Operon proP
  Site: TTACGTGATTCGCATCACACAA at -132 (score 5.1)
  proP (Spro_1860): L-Proline/Glycine betaine transporter ProP
Operon aceB-aceA
  Site: TGTTGTTATGTTTATTAACCAA at -228 (score 3.5)
  aceB (Spro_4503): malate synthase A
  aceA (Spro_4502): isocitrate lyase
Operon hupA
  Site: AAACGTGATTTAACGCCTCATT at -181 (score 3.4)
  hupA (Spro_0290): DNA-binding protein HU-alpha (HU-2)
Operon dcuB
  Site: GTTTGTGATCGCTATCCCTCAA at -77 (score 3.6)
  dcuB (Spro_3863): C4-dicarboxylate transporter DcuB
